PLXNB3+MET
Organism: Homo sapiens

Ligands in cell-cell communication lists:
1. SEMA5A (Semaphorin-5A): listed by ICELLNET v2; Semaphorin; PMID 15218527